cry3b (ZFIN:ZDB-GENE-010426-5)
GO-CAM causal activity model. Organism: Danio rerio.

Annotated activities:
- cry3b acts causally upstream of or within negative regulation of DNA-templated transcription [direct assay: PMID 25630924]